A compound

## Properties
Formula: C9H11FN2O6
Exact mass: 262.0601
Mol weight: 262.19

## Reactions
5-FU + alpha-D-Ribose 1-phosphate <=> this compound + Orthophosphate (R08229, EC 2.4.2.3)
this compound + ATP <=> 5-Fluorouridine monophosphate + ADP (R08232, EC 2.7.1.48)

## Pathways
Drug metabolism - other enzymes (map00983)

Name of this compound: 5-Fluorouridine
KEGG compound C16633

## Cross-references
CAS: 316-46-1
PubChem: 51090959
ChEBI: 40154
PDB-CCD: 5UD[PDBj]
J-GLOBAL: J36.572F
